Relations of Homo sapiens RPL8 in Comparative Toxicogenomics Database, through Pathway Commons
Gene-to-gene relations here were derived automatically, often by joining two papers through a shared chemical. They need not mean that one gene acts on the other.

RPL8 has its expression controlled by FGF2 [PMID 37664457].
RPL8 has its state changed by AQP7 [PMID 11972053, 32406909]; AQP9 [PMID 11972053, 19341753, 32406909]; AS3MT [PMID 28537708, 32406909]; CTSL [PMID 23968587, 32406909]; GSTO1 [PMID 16930657, 32406909]; OGA; PNP [PMID 12928150, 19248796, 32406909]; SLCO1B1 [PMID 16479312, 32406909].
RPL8 is affected by 4,4'-sulfonyldiphenol [PMID 34186270]; Bisphenol B [PMID 34186270]; CD437 [PMID 12958071]; Cuprizon [PMID 34122009]; N(alpha)-methyl-L-tryptophan [PMID 31054353]; aristolochic acid A [PMID 33212167]; arsenite(3-) [PMID 23974009, 32406909]; azoxystrobin [PMID 33512557]; beauvericin [PMID 32407736]; benzo[a]pyrene [PMID 27901495]; bisphenol A [PMID 30903817, 31601247, 34186270, 37567409]; chloropicrin [PMID 26352163]; cyclosporin A [PMID 20106945]; deguelin [PMID 33512557]; diazinon [PMID 22964155]; disodium selenite [PMID 18175754]; doxorubicin [PMID 29385562]; enniatin [PMID 32407736]; enzyme inhibitor [PMID 23301498]; folic acid [PMID 27293554]; fulvestrant [PMID 31601247]; haloperidol [PMID 34122009]; ivermectin [PMID 32959892]; perfluorohexanesulfonic acid [PMID 25812627]; perfluorononanoic acid [PMID 25812627].
RPL8 is affected by perfluorooctane-1-sulfonic acid [PMID 25812627, 27153767]; perfluorooctanoic acid [PMID 25812627, 26879310]; picoxystrobin [PMID 33512557]; poly(propyleneimine) analog [PMID 16308212]; pyrimidifen [PMID 33512557]; ribonucleotide; rotenone [PMID 33512557]; sodium arsenite [PMID 30528433]; sunitinib [PMID 31533062].
RPL8 is in a complex with G3BP1.